Folate Metabolism in Escherichia coli IAI39
Subsystem of iECIAI39_1322, a genome-scale metabolic model of Escherichia coli IAI39. It holds 8 reactions and 9 genes.

- 5-Formyltetrahydrofolate + H+ -> H2O + 5,10-Methenyltetrahydrofolate in the cytosol. Aminomethyltransferase (EC 2.1.2.10), encoded by ygfA [ECIAI39_3327].
- H2O + 5,10-Methenyltetrahydrofolate <-> 10-Formyltetrahydrofolate + H+ in the cytosol. Methenyltetrahydrofolate cyclohydrolase (EC 3.5.4.9, 1.5.1.15), encoded by folD [ECIAI39_0494].
- 10-Formyltetrahydrofolate + H2O -> Formate + H+ + 5,6,7,8-Tetrahydrofolate in the cytosol. Formyltetrahydrofolate deformylase (EC 3.5.1.10), encoded by purU [ECIAI39_1567].
- ATP + Formate + 5,6,7,8-Tetrahydrofolate -> 10-Formyltetrahydrofolate + ADP + Phosphate in the cytosol. Formate-tetrahydrofolate ligase (EC 6.3.4.3), no gene assigned.
- Glycine + NAD+ + 5,6,7,8-Tetrahydrofolate -> CO2 + 5,10-Methylenetetrahydrofolate + NADH + Ammonium in the cytosol. Glycine Cleavage System (EC 1.4.4.2, 1.8.1.4, 2.1.2.10), encoded by gcvH [ECIAI39_3319] and gcvP [ECIAI39_3318] and gcvT [ECIAI39_3320] and lpd [ECIAI39_0116].
- 5,10-Methylenetetrahydrofolate + NADP+ <-> 5,10-Methenyltetrahydrofolate + NADPH in the cytosol. Methylenetetrahydrofolate dehydrogenase (NADP) (EC 1.5.1.5), encoded by folD [ECIAI39_0494].
- H2O + 5,10-Methenyltetrahydrofolate -> 5-Formyltetrahydrofolate + H+ in the cytosol. Tetrahydrofolate aminomethyltransferase (EC 2.1.2.10), encoded by glyA [ECIAI39_2754].
- 2 H+ + 5,10-Methylenetetrahydrofolate + NADH -> 5-Methyltetrahydrofolate + NAD+ in the cytosol. 5,10-methylenetetrahydrofolate reductase (NADH) (EC 1.5.1.20), encoded by metF [ECIAI39_3047].

Genes: ygfA, purU, gcvH, gcvP, gcvT, lpd, folD, metF, glyA